One subsystem of Jerby2010_Liver_Metabolism (BioModels MODEL1009150002), a genome-scale metabolic model of an unnamed organism: 54 reactions.

1. CO2 peroxisomal transport
   CO2 [cytoplasm] <-> CO2 [peroxisome]

2. carnitine-acetylcarnitine carrier, peroxisomal
   O-Acetylcarnitine [peroxisome] + L-Carnitine [cytoplasm] -> O-Acetylcarnitine [cytoplasm] + L-Carnitine [peroxisome]

3. hydroxypyruate transport, peroxisomal
   Hydroxypyruvate [cytoplasm] <-> Hydroxypyruvate [peroxisome]

4. fatty acid intracellular transport
   tetracosahexaenoyl coenzyme A [cytoplasm] <-> tetracosahexaenoyl coenzyme A [peroxisome]

5. FAD transporter, peroxisomal
   FAD [cytoplasm] <-> FAD [peroxisome]

6. L-lysine transport, peroxisomal (irreversible)
   L-Lysine [cytoplasm] -> L-Lysine [peroxisome]

7. fatty acid intracellular transport
   C20:4-CoA [cytoplasm] <-> C20:4-CoA [peroxisome]

8. lipid, flip-flop intracellular transport
   3alpha,7alpha-Dihydroxy-5beta-cholestanate [mitochondrion] <-> 3alpha,7alpha-Dihydroxy-5beta-cholestanate [peroxisome]

9. fatty acid intracellular transport
   tetracosapentaenoyl coenzyme A, n-6 [cytoplasm] <-> tetracosapentaenoyl coenzyme A, n-6 [peroxisome]

10. carnitine-propcarnitine carrier, peroxisomal
   L-Carnitine [cytoplasm] + propionyl-carnitine [peroxisome] -> L-Carnitine [peroxisome] + propionyl-carnitine [cytoplasm]

11. NADPH transporter, peroxisome
   NADPH [cytoplasm] -> NADPH [peroxisome]

12. bile acid intracellular transport
   Chenodeoxyglycocholate [peroxisome] <-> Chenodeoxyglycocholate [cytoplasm]

13. ADP transporter, peroxisomal
   ADP [cytoplasm] <-> ADP [peroxisome]

14. ammonia peroxisomal transport
   Ammonium [cytoplasm] <-> Ammonium [peroxisome]

15. fatty acid intracellular transport
   docosa-4,7,10,13,16-pentaenoyl coenzyme A [cytoplasm] <-> docosa-4,7,10,13,16-pentaenoyl coenzyme A [peroxisome]

16. bile acid intracellular transport
   taurochenodeoxycholate [peroxisome] <-> taurochenodeoxycholate [cytoplasm]

17. glycolate transport into peroxisome
   Glycolate [cytoplasm] -> Glycolate [peroxisome]

18. fatty acid intracellular transport
   Octanoyl-CoA (n-C8:0CoA) [cytoplasm] <-> Octanoyl-CoA (n-C8:0CoA) [peroxisome]

19. acetaldehyde peroxisomal diffusion
   Acetaldehyde [peroxisome] <-> Acetaldehyde [cytoplasm]

20. Phosphate transporter, peroxisome
   Phosphate [cytoplasm] <-> Phosphate [peroxisome]

21. bile acid intracellular transport
   taurocholic acid [peroxisome] <-> taurocholic acid [cytoplasm]

22. fatty acid intracellular transport
   lignocericyl coenzyme A [cytoplasm] <-> lignocericyl coenzyme A [peroxisome]

23. ATP transporter, peroxisomal
   ATP [cytoplasm] <-> ATP [peroxisome]

24. urate export from peroxisome
   Urate [peroxisome] -> Urate [cytoplasm]

25. superoxide anion transport via diffusion (peroxisome)
   Superoxide anion [cytoplasm] <-> Superoxide anion [peroxisome]

26. NADP transporter, peroxisome
   NADP+ [peroxisome] -> NADP+ [cytoplasm]

27. bile acid intracellular transport
   glycocholate [peroxisome] <-> glycocholate [cytoplasm]

28. pristcoa peroxisomal transport
   pristanoyl coa [peroxisome] <-> pristanoyl coa [cytoplasm]

29. sodium transport via diffusion (perioxisome)
   Sodium [cytoplasm] <-> Sodium [peroxisome]

30. acetoacetate intracellular transport unknown mechanism
   Acetoacetate [cytoplasm] <-> Acetoacetate [peroxisome]

31. 2,3,4,5-Tetrahydropyridine-2-carboxylate transport, peroxisomal
   2,3,4,5-Tetrahydropyridine-2-carboxylate [cytoplasm] <-> 2,3,4,5-Tetrahydropyridine-2-carboxylate [peroxisome]

32. ethanol reversible peroxisomal transport
   Ethanol [cytoplasm] <-> Ethanol [peroxisome]

33. fatty acid intracellular transport
   tetracosatetraenoyl coenzyme A [cytoplasm] <-> tetracosatetraenoyl coenzyme A [peroxisome]

34. lipid, flip-flop intracellular transport
   3alpha,7alpha,12alpha-Trihydroxy-5beta-cholestanoate [mitochondrion] <-> 3alpha,7alpha,12alpha-Trihydroxy-5beta-cholestanoate [peroxisome]

35. L-serine transport, peroxisomal
   L-Serine [cytoplasm] <-> L-Serine [peroxisome]

36. prist peroxisomal transport
   pristanic acid [peroxisome] <-> pristanic acid [cytoplasm]

37. fatty acid intracellular transport
   tetracosapentaenoyl coenzyme A, n-3 [cytoplasm] <-> tetracosapentaenoyl coenzyme A, n-3 [peroxisome]

38. FADH2 transporter, peroxisomal
   FADH2 [cytoplasm] <-> FADH2 [peroxisome]

39. Diphosphate transporter, peroxisome
   Diphosphate [cytoplasm] <-> Diphosphate [peroxisome]

40. fatty acid intracellular transport
   Octadecenoyl-CoA (n-C18:1CoA) [cytoplasm] <-> Octadecenoyl-CoA (n-C18:1CoA) [peroxisome]

41. hdd2coa intracellular transport
   trans-Hexadec-2-enoyl-CoA [cytoplasm] <-> trans-Hexadec-2-enoyl-CoA [peroxisome]

42. bile acid intracellular transport
   glycochenodeoxycholate [peroxisome] <-> glycochenodeoxycholate [cytoplasm]

43. AMP transporter, peroxisome
   AMP [cytoplasm] <-> AMP [peroxisome]

44. fatty acid intracellular transport
   nervonyl coenzyme A [cytoplasm] <-> nervonyl coenzyme A [peroxisome]

45. fatty acid intracellular transport
   Hexacosanoyl-CoA (n-C26:0CoA) [cytoplasm] <-> Hexacosanoyl-CoA (n-C26:0CoA) [peroxisome]

46. fatty acid intracellular transport
   cervonyl coenzyme A [cytoplasm] <-> cervonyl coenzyme A [peroxisome]

47. fatty acid intracellular transport
   arachidyl coenzyme A [cytoplasm] <-> arachidyl coenzyme A [peroxisome]

48. Hydroxymethylglutaryl-CoA reversible peroxisomal transport
   Hydroxymethylglutaryl-CoA [cytoplasm] <-> Hydroxymethylglutaryl-CoA [peroxisome]

49. fatty acid intracellular transport
   clupanodonyl CoA [cytoplasm] <-> clupanodonyl CoA [peroxisome]

50. coenzyme A transport, peroxisomal
   CoA [cytoplasm] <-> CoA [peroxisome]

51. lipid, flip-flop intracellular transport
   Farnesyl diphosphate [peroxisome] <-> Farnesyl diphosphate [endoplasmic_reticulum]

52. oxalate transport out of peroxisome
   Oxalate [peroxisome] -> Oxalate [cytoplasm]

53. glyoxylate transport, peroxisomal
   Glyoxylate [cytoplasm] <-> Glyoxylate [peroxisome]

54. xanthine diffusion in peroxisome
   Xanthine [cytoplasm] -> Xanthine [peroxisome]

Subsystem: Transport, Peroxisomal